Reaction: 2 PMF (MNXM01) [side 1] + (2R,3S)-tartrate (MNXM1031) [side 1] = 2 PMF (MNXM01) [side 2] + (2R,3S)-tartrate (MNXM1031) [side 2]
Mass and charge balanced. Transport between compartments.
Compounds:
- PMF (MNXM01; mnx:PMF), H, charge 1, SMILES [H+]
- (2R,3S)-tartrate (MNXM1031; chebi:30928), C4H4O6, charge -2, SMILES O=C([O-])[C@@H](O)[C@@H](O)C(=O)[O-]

The same reaction in each source database:
- ModelSEED: 2 H+ [outside] + meso-Tartrate [outside] = 2 H+ [inside] + meso-Tartrate [inside]

Names: meso-Tartrate transport in via proton symport

Source identifiers: ModelSEED rxn11398
MetaNetX MNXR136670
